Curated chemical-gene interactions, Comparative Toxicogenomics Database
Organism: Rattus norvegicus

Interactions in context:
- the compound inhibits the reaction [Glucose results in increased expression of AGT mRNA] (PMID 12130563)
- the compound inhibits the reaction [Glucose results in increased expression of AGT protein] (PMID 12130563)

Effects on cell and tissue processes:
- the compound inhibits the reaction [Potassium Cyanide inhibits the reaction [S-(1,2-dichlorovinyl)cysteine results in increased cell death]], in Kidney Tubules, Proximal, Cells, Cultured (PMID 7476924)
- the compound promotes the reaction [Ethyl Methanesulfonate results in increased cell death], in Hepatocytes, Cells, Cultured (PMID 10967318)
- the compound promotes the reaction [S-(1,2-dichlorovinyl)cysteine results in increased cell death], in Kidney Tubules, Proximal, Cells, Cultured (PMID 7476924)
- the compound promotes the reaction [Ethyl Methanesulfonate results in increased membrane lipid catabolic process], in Hepatocytes, Cells, Cultured (PMID 10967318)
- the compound inhibits the reaction [Potassium Cyanide inhibits the reaction [S-(1,2-dichlorovinyl)cysteine results in increased response to oxidative stress]], in Kidney Tubules, Proximal, Cells, Cultured (PMID 7476924)
- the compound promotes the reaction [S-(1,2-dichlorovinyl)cysteine results in increased response to oxidative stress], in Kidney Tubules, Proximal, Cells, Cultured (PMID 7476924)
- Antimycin A promotes the reaction [the compound results in increased superoxide anion generation], in Liver, Mitochondria (PMID 28478158)
- myxothiazol inhibits the reaction [the compound results in increased superoxide anion generation], in Liver, Mitochondria (PMID 28478158)
- the compound promotes the reaction [Antimycin A results in increased superoxide anion generation], in Liver, Mitochondria (PMID 28478158)
- the compound results in increased superoxide anion generation, in Liver, Mitochondria (PMID 28478158)

Compound: Thenoyltrifluoroacetone (MeSH D013804)
